# acyl-phosphate:D-hexose phosphotransferase
KEGG reaction R03841

Equation:
Acyl phosphate + D-Hexose <=> Carboxylate + D-Hexose phosphate

Compounds:
Carboxylate (C00060, CO2R)
D-Hexose (C00738, C6H12O6)
Acyl phosphate (C02133, CH2O5PR)
D-Hexose phosphate (C02672)

Substrate-product pairs:
Carboxylate / Acyl phosphate (RC00043)

Enzymes:
acyl-phosphate---hexose phosphotransferase (EC 2.7.1.61)

Comment:
general reaction (see R08404,R08405,R08406 and R08407)

Cross-references:
RHEA: 13080
